Organism: Escherichia coli O6:K15:H31 (strain 536 / UPEC)

Sub-pathway: L-threonine from L-aspartate
Step 4 of 5: Homoserine kinase, gene thrB (ECP_0003), UniProt Q0TLY6, EC 2.7.1.39
  L-homoserine + ATP = O-phospho-L-homoserine + ADP + H(+) [RHEA:13985]
  Location: Cytoplasm
  Function: Catalyzes the ATP-dependent phosphorylation of L-homoserine to L-homoserine phosphate.
  Evidence for the pathway: by sequence model

Pathway: L-threonine biosynthesis (amino-acid biosynthesis) in Escherichia coli O6:K15:H31 (strain 536 / UPEC).
